Automatic matches of the figure's words to Homo sapiens gene names (unchecked): JUNB, LUM, NUP62, BRI3, PKD1, MROH1, ZNF84, CELF6, SYT12, FAU, COXFA4L2, RBM38, SLC36A3, PMP22, COL1A2, HTRA1, DEFA3, TUFT1, B4GALNT2, HBA1, SNUPN, QRICH1, RGCC, PRELP, MKKS, ANKRD50, LCOR, CD99, NKG7, DCAF13, SERPINA3, CAMKK2, ERLIN1, ETFA, VIM, SLC26A1, RPS29, FADS2, AN, GNE, ECM1, CEBPB, SLF2, MANBAL, GRIPAP1, RNF14, KLF10, GREM1, BRD9, NPIPB6, DAG1, PORCN, SWT1, EIF1, KIAA0319, PPP2CB, SIPA1, SYBU, PEX5

Caption: Construction and functional analysis of co-expression networks. A Co-expression network diagram of circRNAs and mRNAs with significant differences. The square represents the circRNAs, the circle represents the mRNAs and the colour change from blue to red represents the change in |Log2FC| from low to high. B Bubble diagram of GO biological process and KEGG signalling pathway of mRNAs in the co-expression network. The horizontal axis represents the number of genes, and the vertical axis represents the names of GO and KEGG signalling pathways. The size and colour of the node represent − log10(p value)
Paper: Construction of a circular RNA-based competing endogenous RNA network to screen biomarkers related to intervertebral disc degeneration. Bin Yu, et al. BMC Musculoskelet Disord. 2022;23:675. PMC9284696, F2
Pathway figure: Construction of a circular RNA-based competing endogenous RNA network to screen biomarkers related to intervertebral disc degeneration
